Possible Homo sapiens genes, matched automatically to the figure's text: TLR9, UNC93B1, IRF7, IRF5, BTK, MYD88, SLC15A4, PACSIN1, DOCK2, PLSCR1, SCARB2

Caption: pDCs sense DNA viruses, synthetic CpG oligodeoxyribonucleotides (ODN) and endogenous DNA through TLR9. All TLR9 signaling requires MyD88 but additional factors determine whether TLR9 engagement will result in type I IFN (IFN-I) or pro-inflammatory cytokine production. These factors include mode of ligand entry, and the intracellular compartment where TLR9 encounters its ligand. TLR9 is transported to appropriate intracellular compartments by UNC93B, and requires cleavage in order to recruit MyD88,. DNA viruses, CpG ODN and small DNA immunecomplexes (DNA-ICs) enter pDCs through endocytosis and meet TLR9 in the early endosome. In contrast, large DNA-ICs are internalized by phagocytosis and encounter TLR9 and UNC93B in the early phagosome. If AP3 or LC3 are recruited then the IRF7 endosome or IRF7 phagosome is formed which leads to IFN-I production. Several molecules/pathways are involved in this process including IKKα, osteopontin (OPN), SLC15A4, BTK, BLOC1, BLOC2, DOCK2, PACSIN1, PLSCR1, VIPERIN, SCARB2 and the mTOR pathway. Alternatively, TLR9-containing compartments can form NF-κB endosomes or NF-κB phagosomes resulting in the production of pro-inflammatory cytokines and chemokines (i.e. IL-6, IL-12, TNF-α, etc). This process requires IRF5, BTK and SLC15A4. CpG ODN have different structures which results in trafficking to different compartments: CpG-A is transported to the IRF7 endosome and is a strong inducer of IFN-I, while CpG-B aggregates in the NF-κB endosome and is a potent stimulator of maturation and cytokine/chemokine production. CpG-C exhibits properties of both CpG-A and CpG-B in that it can induce both IFN-I and pro-inflammatory cytokines. TLR7 stimulation by viral and endogenous RNA may follow similar pathways.
Paper: The multifaceted biology of plasmacytoid dendritic cells. Melissa Swiecki, et al. Nat Rev Immunol. ;15(8):471-485. PMC4808588, F4
Pathway figure: Multifaceted biology of plasmacytoid dendritic cells
